Regulated operon: ytfIJ
Species: Bacillus subtilis 168
Database: DBTBS 4.1

Genes
Genes Synonyms Direction Genome position Function COG ID
ytfI
- 3018778..3019458

 
ytfJ
- 3018309..3018764 COG3874S

Operon evidence: Genome analysis
Reference: Lapidus A, et al. (1997), Wang S, et al. (2006), Genbank AF008220

Promoters

Binding factor Regulation Location Absolute position Binding seq.(cis-element) Experimental evidence
SigF Promoter -38:+19 3019456..3019512 CCGGGTTTATTTTTTTAGGAATTGGCGATAATGCTCCTAGAGGAAGTGAAGAATATG Wang S, et al. (2006): AR, Race-PCR
Kuwana R, et al. (2002): SDS-PAGE, RG

Terminator

Terminator sequence Absolute position Position from stop codon Free energy [kcal/mol] Downstream of
AAAAGGTTAACTGCGCTGGCCGCAGTTAACTTTTTTTTGGCATAA
     >>>>>>>>>>     <<<<<<<<<<
3018278..3018302
7..31
-15.2
ytfJ
